MOGAT3 (monoacylglycerol O-acyltransferase 3)
Signalling relations curated in SPIKE. Organism: Homo sapiens.

- Interacts with: RGS2 (Y2H) [PMID 16169070]; FRA10AC1 (Y2H) [PMID 16169070]